methylglyoxal degradation II

Organisms with evidence: not recorded in this copy
Source: MetaCyc

Reaction steps:
1. methylglyoxal + NADP+ + H2O => 2 H+ + pyruvate + NADPH (EC 1.2.1.49; RXN-8639)
   enzyme: 2-oxoaldehyde dehydrogenase, gene not recorded

Identifier: PWY-5462
Pathway class: Methylglyoxal Detoxification
Expected taxonomic range: Mammalia
